Reaction: D-alanyl-D-alanine (MNXM1364010) + UDP-N-acetyl-alpha-D-muramoyl-L-alanyl-gamma-D-glutamyl-meso-2,6-diaminopimelate (MNXM1446) + ATP (MNXM3) = ADP (MNXM40333) + UDP-N-acetylmuramoyl-L-alanyl-D-glutamyl-6-carboxy-L-lysyl-D-alanyl- D-alanine (MNXM732168) + phosphate (MNXM9)
Not balanced or not checked.

The same reaction in each source database:
- ModelSEED: ATP + Ala-Ala + UDP-N-acetylmuramoyl-L-alanyl-D-gamma-glutamyl-meso-2-6-diaminopimelate = ADP + Phosphate + H+ + UDP-N-acetylmuramoyl-L-alanyl-D-glutamyl-6-carboxy-L-lysyl-D-alanyl- D-alanine

Names: UDP-N-acetylmuramoyl-L-alanyl-D-glutamyl-meso-2,6-diaminoheptanedioate:D-alanyl-D-alanine ligase(ADP-forming); R04617; UDP-N-acetylmuramoyl-L-alanyl-D-glutamyl-meso-2,6-; UDP-N-acetylmuramoyl-L-alanyl-D-glutamyl-meso-2,6-diaminopimelate ligase; UDP-N-acetylmuramoyl-L-alanyl-D-glutamyl-meso-2,6-diaminopimeloyl-D-alanyl-D-alanine synthetase; UDP-N-acetylmuramoyl-L-alanyl-D-glutamyl-meso-2-6-diaminopimeloyl-D-alanyl-D-alaninesynthetase; diaminoheptanedioate:D-alanyl-D-alanine ligase(ADP-forming); udp-n-acetylmuramoylalanyl-d-glutamyl-2,6-diaminopimelate--d-alanyl- d-alanine ligase; UGMDDS; UDP-N-acetylmuramoyl-tripeptide--D-alanyl-D-alanine ligase
EC numbers: 6.3.2.10 (UDP-N-acetylmuramoyl-tripeptide--D-alanyl-D-alanine ligase); 6.3.2.15 (Transferred entry: 6.3.2.10)
Source identifiers: ModelSEED rxn03164, ModelSEED rxn13914
MetaNetX MNXR148841
